RHEA:24612: 17beta-estradiol 17-dehydrogenase

Enzyme classification: EC 1.1.1.62, 17beta-estradiol 17-dehydrogenase
Equation: 17beta-estradiol + NAD(+) = estrone + NADH + H(+)
Left side:
- 17beta-estradiol [17β-estradiol]: CHEBI:16469; formula C18H24O2, charge 0; SMILES C[C@]12CC[C@@H]3c4ccc(O)cc4CC[C@H]3[C@@H]1CC[C@@H]2O
- NAD(+) [NAD(1−)]: CHEBI:57540; formula C21H26N7O14P2, charge -1; SMILES NC(=O)c1ccc[n+]([C@@H]2O[C@H](COP(=O)([O-])OP(=O)([O-])OC[C@H]3O[C@@H](n4cnc5c(N)ncnc54)[C@H](O)[C@@H]3O)[C@@H](O)[C@H]2O)c1
Right side:
- estrone: CHEBI:17263; formula C18H22O2, charge 0; SMILES C[C@]12CC[C@@H]3c4ccc(O)cc4CC[C@H]3[C@@H]1CCC2=O
- NADH [NADH(2−)]: CHEBI:57945; formula C21H27N7O14P2, charge -2; SMILES NC(=O)C1=CN([C@@H]2O[C@H](COP(=O)([O-])OP(=O)([O-])OC[C@H]3O[C@@H](n4cnc5c(N)ncnc54)[C@H](O)[C@@H]3O)[C@@H](O)[C@H]2O)C=CC1
- H(+) [hydron]: CHEBI:15378; formula H, charge 1; SMILES [H+]
Reaction SMILES (left to right): [H][C@@]12CCC3=CC(O)=CC=C3[C@@]1([H])CC[C@]1(C)[C@@H](O)CC[C@@]21[H].NC(=O)C1=CC=C[N+]([C@@H]2O[C@H](COP(=O)([O-])OP(=O)([O-])OC[C@H]3O[C@@H](N4C=NC5=C4N=CN=C5N)[C@H](O)[C@@H]3O)[C@@H](O)[C@H]2O)=C1>>[H][C@@]12CCC3=C(C=CC(O)=C3)[C@@]1([H])CC[C@]1(C)C(=O)CC[C@@]21[H].NC(=O)C1=CN([C@@H]2O[C@H](COP(=O)([O-])OP(=O)([O-])OC[C@H]3O[C@@H](N4C=NC5=C4N=CN=C5N)[C@H](O)[C@@H]3O)[C@@H](O)[C@H]2O)C=CC1.[H+]
Status: approved, chemically balanced.
Gene Ontology function: GO:0004303 estradiol 17-beta-dehydrogenase [NAD(P)+] activity
Cross-references: MetaCyc ESTRADIOL-17-BETA-DEHYDROGENASE-RXN; KEGG R02352
Specific form of: a 17beta-hydroxy steroid + NAD(+) = a 17-oxo steroid + NADH + H(+) (RHEA:81599)

Enzymes curated in Swiss-Prot (56 proteins, 19 organisms):
- Drosophila melanogaster (Fruit fly): scu, 3-hydroxyacyl-CoA dehydrogenase type-2 (O18404; physiological direction left-to-right; experimental; PMID:12917011)
- Homo sapiens (Human): HSD17B6, 17-beta-hydroxysteroid dehydrogenase type 6 (O14756; by similarity); HSD17B1, 17-beta-hydroxysteroid dehydrogenase type 1 (P14061; experimental; PMID:8994190); AKR1C4, Aldo-keto reductase family 1 member C4 (P17516; experimental; PMID:10998348); HSD17B2, 17-beta-hydroxysteroid dehydrogenase type 2 (P37059; physiological direction left-to-right; experimental; PMID:10385431, PMID:11940569, PMID:8099587); AKR1C3, Aldo-keto reductase family 1 member C3 (P42330; experimental; PMID:10998348); AKR1C2, Aldo-keto reductase family 1 member C2 (P52895; experimental; PMID:10998348); AKR1C1, Aldo-keto reductase family 1 member C1 (Q04828; experimental; PMID:10998348); HSD17B12, Very-long-chain 3-oxoacyl-CoA reductase (Q53GQ0; experimental; PMID:16166196); HSD17B13, 17-beta-hydroxysteroid dehydrogenase 13 (Q7Z5P4; experimental; PMID:29562163); HSD17B11, Estradiol 17-beta-dehydrogenase 11 (Q8NBQ5; experimental; PMID:12697717); HSD17B8, (3R)-3-hydroxyacyl-CoA dehydrogenase (Q92506; physiological direction left-to-right and right-to-left; experimental; PMID:17978863); HSD17B10, 3-hydroxyacyl-CoA dehydrogenase type-2 (Q99714; physiological direction left-to-right; experimental; PMID:10600649, PMID:12917011)
- Mus musculus (Mouse): Hsd17b10, 3-hydroxyacyl-CoA dehydrogenase type-2 (O08756; physiological direction left-to-right; by similarity); Hsd17b12, Very-long-chain 3-oxoacyl-CoA reductase (O70503; by similarity); Hsd17b8, (3R)-3-hydroxyacyl-CoA dehydrogenase (P50171; physiological direction left-to-right and right-to-left; experimental; PMID:9712896); Hsd17b1, 17-beta-hydroxysteroid dehydrogenase type 1 (P51656; by similarity); Hsd17b2, Estradiol 17-beta-dehydrogenase 2 (P51658; physiological direction left-to-right and right-to-left; by similarity); Hsd17b13, 17-beta-hydroxysteroid dehydrogenase 13 (Q8VCR2; by similarity); Hsd17b11, Estradiol 17-beta-dehydrogenase 11 (Q9EQ06; experimental; PMID:11165019); Hsd17b6, 17-beta-hydroxysteroid dehydrogenase type 6 (Q9R092; experimental; PMID:10537158)
- Rattus norvegicus (Rat): Hsd17b6, 17-beta-hydroxysteroid dehydrogenase type 6 (O54753; experimental; PMID:9188497); Hsd17b10, 3-hydroxyacyl-CoA dehydrogenase type-2 (O70351; physiological direction left-to-right; by similarity); Hsd17b1, Estradiol 17-beta-dehydrogenase 1 (P51657; experimental; PMID:7925110); Hsd17b13, 17-beta-hydroxysteroid dehydrogenase 13 (Q5M875; by similarity); Hsd17b2, Estradiol 17-beta-dehydrogenase 2 (Q62730; physiological direction left-to-right; experimental; PMID:8612487); Hsd17b11, Estradiol 17-beta-dehydrogenase 11 (Q6AYS8; by similarity); Hsd17b8, (3R)-3-hydroxyacyl-CoA dehydrogenase (Q6MGB5; physiological direction left-to-right and right-to-left; by similarity); Hsd17b12, Very-long-chain 3-oxoacyl-CoA reductase (Q6P7R8; by similarity)
- Sesamum indicum (Oriental sesame) (Sesamum orientale): SOP2, 11-beta-hydroxysteroid dehydrogenase A (Q93W57; experimental; PMID:11950969, PMID:15331088)
- Anas platyrhynchos (Mallard) (Anas boschas): HSD17B12, Very-long-chain 3-oxoacyl-CoA reductase (O57314; by similarity)
- Bos taurus (Bovine): HSD17B10, 3-hydroxyacyl-CoA dehydrogenase type-2 (O02691; physiological direction left-to-right; by similarity); AKR1C3, Aldo-keto reductase family 1 member C3 (P05980; by similarity); AKR1C4, Aldo-keto reductase family 1 member C4 (P52898; by similarity); HSD17B6, 17-beta-hydroxysteroid dehydrogenase type 6 (Q3T001; by similarity); HSD17B12, Very-long-chain 3-oxoacyl-CoA reductase (Q5E9H7; by similarity)
- Callithrix jacchus (White-tufted-ear marmoset) (Simia Jacchus): HSD17B8, Estradiol 17-beta-dehydrogenase 8 (Q9GME3; by similarity)
- Canis lupus familiaris (Dog) (Canis familiaris): HSD17B8, (3R)-3-hydroxyacyl-CoA dehydrogenase (Q5TJF5; physiological direction left-to-right and right-to-left; by similarity)
- Danio rerio (Zebrafish) (Brachydanio rerio): hsd17b12a, Very-long-chain 3-oxoacyl-CoA reductase-A (Q6P3L6; by similarity); hsd17b12b, Very-long-chain 3-oxoacyl-CoA reductase-B (Q6QA33; by similarity)
- Gallus gallus (Chicken): DHRS11, Dehydrogenase/reductase SDR family member 11 (Q71R50; by similarity)
- Klebsiella aerogenes (Enterobacter aerogenes): NUT96_16600, 3-beta-hydroxysteroid dehydrogenase (P0DX23; curator inference; PMID:36933555)
- Macaca fascicularis (Crab-eating macaque) (Cynomolgus monkey): HSD17B11, Estradiol 17-beta-dehydrogenase 11 (Q4JK73); HSD17B12, Very-long-chain 3-oxoacyl-CoA reductase (Q4R5G7; by similarity); AKR1C4, Aldo-keto reductase family 1 member C4 (Q95JH5; by similarity); AKR1C1, Aldo-keto reductase family 1 member C1 (Q95JH7; by similarity)
- Macaca fuscata fuscata (Japanese macaque): AKR1C4, Aldo-keto reductase family 1 member C4 (Q95JH4; by similarity); AKR1C1, Aldo-keto reductase family 1 member C1 (Q95JH6; by similarity)
- Pan troglodytes (Chimpanzee): HSD17B1, Estradiol 17-beta-dehydrogenase 1 (Q1WNP0)
- Pongo abelii (Sumatran orangutan) (Pongo pygmaeus abelii): HSD17B11, Estradiol 17-beta-dehydrogenase 11 (Q5NVG2); AKR1C3, Aldo-keto reductase family 1 member C3 (Q5R7C9; by similarity); AKR1C1, Aldo-keto reductase family 1 member C1 (Q5REQ0; by similarity)
- Sus scrofa (Pig): HSD17B8, (3R)-3-hydroxyacyl-CoA dehydrogenase (Q9XT00; physiological direction left-to-right and right-to-left; by similarity)
- Xenopus laevis (African clawed frog): hsd17b12-a, Very-long-chain 3-oxoacyl-CoA reductase-A (Q5XG41; by similarity); hsd17b12-b, Very-long-chain 3-oxoacyl-CoA reductase-B (Q8AVY8; by similarity)
- Xenopus tropicalis (Western clawed frog) (Silurana tropicalis): hsd17b12, Very-long-chain 3-oxoacyl-CoA reductase (Q28IU1; by similarity)

Literature: PMID:8994190, PMID:17067289, PMID:17978863, PMID:10998348, PMID:11384872, PMID:28552583, PMID:8099587
